Relations of Homo sapiens (2E,4Z)-deca-2,4-dienoyl-CoA(4-) in HumanCyc, through Pathway Commons
These relations were computed from reaction records, so a cited paper may support only one of the underlying steps.

(2E,4Z)-deca-2,4-dienoyl-CoA(4-) is produced from trans-dec-2-enoyl-CoA(4-).